Curated chemical-gene interactions, Comparative Toxicogenomics Database (part 2 of 2)
Organism: Mus musculus

- Fpgs, Fras1, Frat1, Frg2f1, Frk, Frmd4a, Frmd4b, Frmd8, Fsd1l, Fst, Ftcd, Fuca1, Furin, Fut8, Fzd4, Fzd6, Fzd8, G0s2, G6pc1, Gab1, Gabarap, Gabbr2, Gabpa, Gabrb3, Gadd45g, Gal3st2b, Galk2, Galm, Galns, Galnt11, Galnt4, Gamt, Ganab, Ganc, Gapdh, Garem1, Gas2, Gas6, Gask1a, Gata4, Gata6, Gatad1, Gatd1, Gatd3a, Gba2, Gbe1, Gc, Gcat, Gcdh, Gckr, Gcnt2, Gcnt4, Gde1, Rgs16, Gdi2, Gemin2, Gfod2, Gfra1, Gga2, Ggct, Ggcx, Ggh, Ggnbp1, Ggnbp2, Ghr, Gid4, Gin1, Ginm1, Gins4, Gja4, Gjc3, Gkap1, Glb1, Gle1, Glmp, Glo1, Glod4, Glrx2, Glrx3, Glrx5, Gls2, Glt1d1, Glt28d2, Gltpd2, Glud1, Glul, Glyat, Gm2a, Gmfb, Gna12, Gnat1, Gne, Gnpda1, Golga5, Golga7, Golgb1, Golim4, Golt1a, Gosr1, Got1, Gpalpp1, Gpank1, Gpat2, Gpat3, Gpat4, Gpatch2l, Gpbp1, Gpbp1l1, Gpd1l, Gpd2, Gpi1, Gpn3, Gpr107, Gpr108, Gpr146, Gpr155, Gpr180, Ackr5, Gphr, Gprc5c, Gprin3, Gpt, Gpt2, Gpx1, Gpx3, Gramd1a, Gramd2b, Grid1, Grik5, Grn, Grpel2, Grtp1, Gsk3a, Gskip, Gspt2, Gsta4, Gstm1, Gstm2, Gstm3, Gstm5, Gstm6, Gstm7, Gstp3, Gstt1, Gstz1, Gtf2a2, Gtf2ird2, Gtf3c3, Gtpbp10, Gtpbp2, Gtse1 (PMID 39298647)
- Gucy1a1, Gulo, Gys2, Gzf1, H1f0, H1f4, H2az2, H2bc21, H2bc4, H2-K1, H2-Q1, H2-Q10, H2-T25, H2-T11-ps, H3f3b, H6pd, Haao, Habp2, Hacd1, Hacd2, Hacd3, Hadh, Hamp2, Hao1, Hao2, Harbi1, Hars2, Haus1, Hbs1l, Hc, Hdac5, Hdac8, Hdhd2, Hebp1, Heca, Herpud2, Hexb, Hgd, Hgfac, Hgsnat, Hhipl1, Hhipl2, Hibadh, Higd2a, Hikeshi, Hipk1, Hipk3, Hivep2, Hjurp, Hltf, Hmcn2, Hmg20a, Hmgb1, Hmgb2, Hmgn5, Hmmr, Hnmt, Hnrnpa0, Hnrnpc, Hnrnph3, Hnrnpl, Hnrnpll, Homez, Hook2, Hook3, Hpcal1, Hpd, Hpgd, Hpn, Hps4, Hrk, Hs1bp3, Hs3st3a1, Hs3st3b1, Hs6st1, Hsbp1l1, Hscb, Hsd11b1, Hsd3b1, Hyal2, Hycc2, Hykk, Ibtk, Ido2, Ids, Ifi202b, Ifi204, Ifi206, Ifi208, Ifi209, Ifi213, Ifi27, Ifi27l2a, Ifi27l2b, Ifit1bl1, Ifitm2, Ifitm6, Ift122, Ift140, Ift22, Ift25, Ift46, Ift52, Ift57, Ift70b, Ift80, Ift81, Ift88, Igfbp1, Igfbp4, Ikzf3, Il11ra1, Il13ra1, Il17ra, Il18, Il1r1, Il1rn, Il6ra, Il6st, Ilk, Ilrun, Immp1l, Impa1, Impa2, Impg2, Inafm2, Ing2, Ing4, Inhbb, Inhca, Inmt, Ino80b, Inpp4a, Inpp5k, Insr, Ints13, Ip6k1, Ip6k2, Ipmk, Iqank1, Iqce, Iqch, Iqgap2, Iqgap3, Ireb2, Irf2, Irf2bp2, Irf2bpl, Irs1, Irs2 (PMID 39298647)
- Irx1, Isoc2a, Ist1, Itch, Itfg1, Itga2, Itga9, Itgav, Itgb5, Itgbl1, Itih1, Itih4, Itk, Itpka, Itpr1, Itpr2, Itprid2, Ivd, Ivns1abp, Iyd, Jaml, Jmjd1c, Jmjd8, Jmy, Josd1, Kalrn, Katnip, Kbtbd11, Kcnab3, Kcnb1, Kcnj16, Kcnj8, Kcnk5, Kcnn2, Kdm3a, Kdm5a, Kdm5b, Kdm5c, Kdm7a, Kdsr, Khdrbs3, Khk, Khnyn, Kif11, Kif15, Kif20a, Kif23, Kif9, Kifc2, Kin, Kiz, Klc3, Klc4, Klf10, Klf11, Klf12, Klf13, Klf15, Klf16, Klhdc2, Klhl13, Klhl22, Klhl24, Klhl26, Klhl3, Klhl33, Klhl42, Klhl9, Kmo, Kng1, Kng2, Knl1, Kntc1, Kplce, Kptn, Krt23, Krt72, Krt79, Ktn1, Kxd1, Lag3, Lama3, Lamp2, Lamtor2, Lamtor5, Lancl2, Lap3, Laptm4a, Large1, Lars2, Lbp, Lbr, Lce1a1, Lce1b, Lclat1, Lcorl, Ldb1, Ldhd, Leap2, Lepr, Leprot, Lgals4, Lgr4, Lhx6, Lifr, Lig1, Lima1, Limd2, Lims2, Lin7c, Lin9, Lipc, Lipg, Lipo3, Lman2l, Lmbr1l, Lmbrd1, Lmbrd2, Lmo7, Lmod2, Lnx1, Lonrf3, Lpcat3, Lpin2, Lpp, Lrit1, Lrit2, Lrp12, Lrp3, Lrp4, Lrp6, Lrpprc, Lrrc28, Lrrc56, Lrrc8d, Lrrfip1, Lsm1, Lsm10, Lsm14a, Lsr, Ltbp4, Ltc4s, Lurap1l, Ly6a2, Ly6d, Ly6g2, Lypd6, Lypla1, Lysmd4, Lztfl1 (PMID 39298647)
- Mab21l2, Mab21l4, Macir, Maco1, Macrod1, Macrod2, Mad1l1, Mad2l1, Maf, Maf1, Mafb, Maff, Mafk, Magix, Mal, Malsu1, Man1a, Man1a2, Man2a1, Man2b2, Manba, Maoa, Maob, Map1lc3b, Map2k1, Map2k5, Map2k6, Map3k13, Map3k2, Map3k21, Map3k5, Map4k2, Map9, Mapk1ip1, Mapk1ip1l, Mapk3, Mapk4, Mapkapk5, Mapre3, Mapt, Marchf6, Marchf7, Marchf9, Marf1, Mast3, Mat2b, Matn2, Mb21d2, Mbl2, Mboat7, Mbtd1, Mbtps1, Mcc, Mccc1, Mccc2, Mcee, Mcmdc2, Mcoln1, Mcrip2, Mdc1, Mdfic, Mdh1, Mdm4, Meak7, Mecp2, Med1, Med12l, Med30, Mef2a, Megf11, Men1, Mertk, Met, Metap1d, Mettl23, Mettl4, Mettl5, Mfhas1, Mfsd1, Slc71a2, Mfsd2a, Slc33a2, Slc60a2a, Mga, Mgam, Mgat1, Mgat4b, Mgat5, Mgmt, Mgst3, Mia2, Micos10, Micu2, Midn, Mief2, Mien1, Minpp1, Mipep, Mkks, Mknk2, Mkrn1, Mkrn2, Mllt3, Mllt6, Mlxipl, Mlycd, Mmaa, Mme, Mmp13, Mmrn2, Mms19, Mnd1, Mnt, Mob4, Mocs2, Mon1b, Morn2, Morn4, Mov10, Moxd1, Mpg, Mpp4, Mpzl2, Mpzl3, Mr1, Mrap2, Mreg, Mrpl13, Mrpl15, Mrpl23, Mrpl39, Mrpl42, Mrpl9, Mrps21, Mrps24, Kdg4, Mrtfb, Msh2, Msh5, Msl3, Msrb1, Mt1, Mt2, Mtarc1, Mtarc2, Mtch2, Mterf4, Mtfr1, Mthfd1, Mthfs, Mthfsl (PMID 39298647)
- Mtif3, Mtmr10, Mtmr14, Mtmr7, Mtr, Mtrfr, Mtss1, Mttp, Mtus1, Mug2, Mup1, Slc25a19, Mup11, Mup13, Mup14, Mup15, Mup16, Mup18, Mup19, Mup2, Mup22, Mup7, Mup8, Mup-ps12, Mup-ps16, Mxd3, Myadm, Myc, Mycl, Myct1, Myh10, Myh14, Myl12b, Myl6, Mylk, Myo18a, Myo1b, Myo1e, Myo6, Myom2, Mzt2, N4bp2, N4bp2l1, Naa35, Naa60, Naaladl2, Nadk, Nadsyn1, Naf1, Naglu, Nagpa, Nalf1, Naprt, Narf, Nat2, Nat8f1, Naxe, Nbn, Nbr1, Ncam2, Ncaph, Ncmap, Ncoa2, Ncstn, Ndfip1, Ndrg2, Ndrg3, Ndst1, Ndst2, Ndufa13, Ndufa5, Ndufa6, Ndufa7, Ndufab1, Ndufaf6, Ndufb11, Ndufb2, Ndufb3, Ndufb4, Ndufb5, Ndufc1, Ndufs1, Ndufs2, Ndufs8, Ndufv3, Necap1, Nectin2, Nectin3, Nedd1, Nedd4l, Nek5, Nek8, Rmp64, Net1, Neu1, Nfe2l1, Nfib, Nfil3, Nfkbil1, Ngef, Nherf2, Nhlrc2, Nim1k, Nipa1, Nipal1, Nipal3, Nipsnap1, Nisch, Nit1, Nit2, Nln, Nme2, Nme7, Nmrk1, Nmt2, Noct, Nono, Nop10, Nos3, Notch1, Notum, Nova2, Npas3, Npc1, Npr1, Nqo2, Nr1d2, Nr1h4, Nr1i2, Nr2c2, Nr3c1, Nr5a2, Nr6a1, Nrbf2, Nrg4, Nrn1, Nrp2, Nsl1, Nsmce4a, Nsun7, Nt5c3, Nt5e, Ntn4, Nucb1, Nucks1, Nudcd3, Nudt12, Nudt16, Nudt4, Nuf2, Nuggc (PMID 39298647)
- Numa1, Nup42, Nup62, Nxt2, Oaf, Oard1, Oas1a, Oas2, Oas3, Ocln, Odad4, Odf2l, Oga, Ogfod1, Oit3, Omd, Ormdl2, Ormdl3, Osbpl1a, Osbpl7, Osbpl9, Otc, Otud5, Ovca2, Oxld1, P2rx3, P2ry4, Pacs1, Pah, Paics, Paip2, Palmd, Pals1, Pan3, Pank1, Pank3, Paox, Papss2, Pard3, Pard6a, Park7, Parp16, Parva, Pbk, Pbx1, Pbx2, Pcbd1, Pcbd2, Pcbp4, Pccb, Pcdh1, Pcdh12, Pcdhb18, Pcdhb22, Pcdhga5, Pcdhgb1, Pcf11, Pcgf5, Pclaf, Pcmtd1, Pcmtd2, Pcnp, Pcp4l1, Pcsk6, Pcsk9, Pctp, Pcyox1, Pcyox1l, Pdcd2, Pdcd4, Pdcd6, Pde1b, Pde3b, Pde4c, Pde4dip, Pde6c, Pde6h, Pde7b, Pdha1, Pdhb, Pdk1, Pdk2, Pdk4, Pdlim7, Pdp2, Pdpk1, Pdpr, Pdxdc1, Pdxk, Pdzk1ip1, Pdzrn3, Peak1, Pear1, Pebp1, Peds1, Peli2, Peli3, Pepd, Per3, Pex1, Pex11a, Pex13, Pex26, Pex6, Pex7, Pfdn2, Pfkfb1, Pfkfb2, Pfkm, Pgam1, Pgghg, Pgrmc2, Phactr4, Phaf1, Phex, Phf3, Phf7, Phlpp2, Phyhd1, Pias3, Pierce2, Pigc, Pigg, Pigx, Pih1d1, Pik3c2a, Pik3c3, Pik3ca, Pipox, Pira2, Pitpnm2, Piwil2, Pkd2, Pklr, Pkn2, Pla1a, Pla2g12a, Pla2g12b, Pla2g6, Pla2r1, Plagl1, Plau, Plcb1, Plce1, Plcxd1, Plec, Plekhf1, Plekhg1, Plekhg3, Plekhm1 (PMID 39298647)
- Plg, Plgrkt, Plin3, Plin4, Plin5, Plk3, Plk5, Plod3, Plpbp, Plscr2, Pltp, Plxnb2, Pmm1, Pmp22, Pxmp2, Pmpcb, Pnisr, Pnpla2, Pnpla5, Poc1b, Pofut3, Pogk, Polb, Pold1, Pold4, Polg, Poll, Polm, Polr1a, Polr1c, Polr2k, Polr2m, Polr3b, Polr3gl, Polr3k, Pomt1, Pon1, Pon3, Por, Ppara, Ppargc1a, Ppargc1b, Ppia, Ppip5k2, Ppm1b, Ppm1k, Ppm1m, Ppox, Ppp1cc, Ppp1r15b, Ppp1r16a, Ppp1r1b, Ppp1r36, Ppp1r37, Ppp1r3g, Ppp1r42, Ppp1r9a, Ppp2r1b, Ppp2r2d, Ppp2r3a, Ppp2r5d, Ppp4r4, Ppp6r2, Pptc7, Ppwd1, Praf2, Pram1, Prc1, Prdx2, Prdx4, Prdx6, Prelp, Prex2, Prickle1, Prkacb, Prkag2, Prkcsh, Prkcz, Prkra, Prlr, Prob1, Prodh, Prox1, Prox2, Prpf18, Prpf39, Prpf6, Prr11, Prr16, Prr3, Prr5, Prss53, Prtn3, Pskh1, Psmc3ip, Psmd9, Pstk, Ptbp3, Ptch1, Ptdss1, Pten, Ptgds, Ptger3, Ptgr1, Ptgr2, Ptms, Ptp4a1, Ptpn4, Ptprd, Pts, Pttg1ip, Pum1, Pum2, Pura, Pus10, Pxmp4, Pxn, Pycr3, Pygl, Pygo1, Pyroxd2, Pzp2, Qdpr, Qprt, Rab10, Rab12, Rab17, Rab20, Rab30, Rab3ip, Rab43, Rab5a, Rab9, Rabac1, Rabep1, Rabgef1, Rad1, Rad17, Rad21, Rad23a, Rad50, Rad54l, Rad54l2, Raet1d, Raet1e, Ralgapa2, Ralgps1, Ramp2, Ranbp3l, Ranbp6, Rap2c (PMID 39298647)
- Rapgef5, Rara, Rarres2, Rasa3, Rasgrf2, Rassf3, Rb1cc1, Rbbp4, Rbfa, Rbl2, Rbm17, Rbm18, Rbm20, Rbm22, Rbm33, Rbm4b, Rbm6, Rc3h1, Rcan2, Rcbtb1, Rchy1, Rcsd1, Rdh14, Rdh16f2, Rdh5, Rdx, Reep3, Reps1, Reps2, Rere, Rest, Retreg1, Retreg2, Retreg3, Rexo5, Rfesd, Rffl, Rftn2, Rfx4, Rgl2, Rgn, Rgs12, Rhbdd2, Rhbdf1, Rhobtb1, Rhobtb3, Rhpn2, Ric1, Rictor, Rilp, Rin2, Riox1, Rlf, Rlig1, Rmdn1, Rmnd1, Rmnd5a, Rnaset2a, Rnaset2b, Rnd2, Rnf103, Rnf128, Rnf13, Rnf130, Rnf138, Rnf14, Rnf144a, Rnf152, Rnf167, Rnf169, Rnf186, Rnf19a, Rnf214, Rnf24, Rnf25, Rnf31, Rnf39, Rnf4, Rnft1, Ro60, Robo2, Ropn1l, Rora, Rorc, Rpa3, Rpe, Rpl13, Rpl14, Rpl15, Rpl21, Rpl22, Rpl22l1, Rpl23, Rpl23a, Rpl27a, Rpl3, Rpl30, Rpl32, Rpl34-ps1, Rpl35, Rpl35a, Rpl37a, Rpl7, Rplp1, Rpn2, Rpp21, Rprd1a, Rps18, Rps19, Rps21, Rps23rg1, Rps24, Rps25, Rps27rt, Rps3, Rps4x, Rps6, Rps7, Rras, Rrm2, Rrp8, Rsad2, Rsf1, Rsph4a, Rtn4, Rtn4ip1, Rufy3, Rufy4, Rundc1, Runx1t1, Rwdd3, Rxrb, Ryk, S100a14, S100g, S100pbp, S1pr3, Saa4, Sacs, Sar1b, Sash1, Sbk1, Sbno1, Scap, Scaper, Scara5, Scarb1, Sccpdh, Scd1, Scgb1a1 (PMID 39298647)
- Scnn1a, Scpep1, Scrn2, Scrn3, Sdc2, Sdc4, Sdccag8, Sdf2, Sdf4, Sdhaf4, Sds, Sec11c, Sec14l4, Sec23a, Sec24a, Selenbp1, Selenof, Selenow, Sema3e, Sema4a, Sema4b, Sema4g, Sema6a, Sema6d, Sephs2, Septin10, Septin4, Serf1, Serf2, Serinc1, Serinc3, Serinc5, Serpina1a, Serpina3n, Serpina6, Serpina7, Serpinb1a, Serpinb8, Serpinc1, Serpinf1, Serpinf2, Sesn2, Sesn3, Setd3, Setd4, Setdb1, Sf3b2, Sfi1, Sft2d1, Sft2d2, Sftpb, Sftpc, Sfxn1, Sfxn2, Sfxn4, Sfxn5, Sgms1, Sgms2, Sgo1, Sh2b3, Sh2d4a, Sh3bgrl, Sh3yl1, Shank3, Shf, Shld1, Shld2, Shmt1, Shmt2, Shoc2, Shpk, Shprh, Shroom1, Sik3, Sin3a, Sinhcaf, Sipa1, Sipa1l1, Sirt3, Sirt4, Sirt5, Ska3, Slain2, Slc10a5, Slc12a3, Slc12a4, Slc12a6, Slc12a9, Slc13a5, Slc15a2, Slc15a4, Slc16a10, Slc16a11, Slc16a13, Slc16a2, Slc16a7, Slc16a9, Slc17a1, Slc17a3, Slc17a4, Slc17a5, Slc1a2, Slc67a1, Slc22a21, Slc22a26, Slc22a27, Slc22a28, Slc22a29, Slc22a30, Slc22a5, Slc23a1, Slc23a2, Slc25a22, Slc25a23, Slc25a25, Slc25a32, Slc25a33, Slc25a34, Slc25a40, Slc25a42, Slc25a44, Slc25a46, Slc25a47, Slc25a51, Slc26a11, Slc26a3, Slc26a4, Slc26a6, Slc27a1, Slc27a5, Slc29a1, Slc2a2, Slc2a5, Slc30a1, Slc30a4, Slc30a9, Slc31a1, Slc35a1, Slc35a2, Slc35a3, Slc35a5, Slc35b2, Slc35b3, Slc35c1, Slc35e2, Slc35f5, Slc37a3, Slc37a4, Slc38a10, Slc38a2 (PMID 39298647)
- Slc38a3, Slc38a4, Slc38a7, Slc39a14, Slc3a1, Slc3a2, Slc43a1, Slc43a3, Slc44a1, Slc44a3, Slc45a3, Slc46a1, Slc47a1, Slc49a4, Slc5a6, Slc66a1, Slc66a2, Slc6a9, Slc7a2, Slc7a6os, Slc8b1, Slco2b1, Slfn1, Slfn8, Smad4, Smap2, Smarca2, Smarca5, Smarcc2, Smarcd2, Smc1a, Smc1b, Smc2, Smc4, Smco2, Smcr8, Smdt1, Smg6, Smg8, Smim10l1, Smim13, Smim20, Smoc1, Sms, Smurf2, Smyd1, Smyd3, Snai1, Snai2, Snrk, Snrnp25, Snrnp48, Snta1, Sntg2, Snw1, Snx10, Snx13, Snx14, Snx21, Snx25, Snx30, Snx4, Socs4, Socs7, Sorbs1, Sord, Sos1, Sowahc, Sox18, Sox5, Sp100, Sp140, Sp3, Spa17, Spag1, Spag4, Spag9, Spart, Spats2l, Spc25, Sphk2, Spidr, Spin1, Spink6, Spns1, Spred1, Spred2, Sprr2a3, Spry4, Spsb2, Spsb4, Sptan1, Sptbn2, Sptssa, Spty2d1, Sqor, Srbd1, Srd5a1, Srd5a2, Sri, Srpk1, Srrm2, Srrm4, Srsf4, Srsf5, Ssh2, Sspn, St3gal3, St3gal5, St3gal6, St6gal1, St6galnac2, St6galnac6, Stab1, Stag2, Stap1, Stap2, Stard10, Stard5, Stard7, Stard8, Stat3, Stat5b, Stat6, Stau2, Steap2, Stfa3, Stim1, Stk10, Stk11, Whr1, Stk25, Stk35, Stk4, Stmn1, Stmn2, Stmp1, Stn1, Stradb, Stxbp6, Sucla2, Suco, Sulf2, Sult1a1, Sult1b1, Sult1c2, Sult1d1, Sult1e1, Sult2a1, Sult2a2 (PMID 39298647)
- Sult2a3, Sult2a4, Sult2a5, Sult2a6, Sult2a7, Sult3a1, Sult3a2, Sumo1, Supt4a, Susd4, Susd6, Suz12, Swi5, Syf2, Syne2, Synj2bp, Synm, Syt1, Syt11, Syt3, Sytl1, Sytl4, Szrd1, Tacc2, Tada3, Taf13, Taf15, Taf1c, Tagap1, Tango2, Taok2, Tars2, Tars3, Tasor, Tbc1d12, Tbc1d16, Tbc1d17, Tbc1d22a, Tbc1d23, Tbc1d30, Tbc1d32, Tbc1d8, Tbc1d9b, Tbca, Tbl1xr1, Tbpl1, Tbx3, Tcaf1, Tcea3, Tceal1, Tceal9, Tceanc, Tceanc2, Tcf24, Tcf3, Tcf7l1, Tchh, Tcim, Tcn2, Tcp11l2, Tdp2, Tead2, Tead3, Tecr, Tedc2, Tef, Tek, Tenm3, Tent2, Tent5a, Tent5c, Tert, Tex12, Tex264, Tfam, Tfb2m, Tfdp2, Tff1, Tff3, Tfpi2, Tgds, Tgfbr3, Tgif1, Thap11, Thap2, Them4, Thoc2, Thrb, Thrsp, Thsd7a, Thumpd2, Tial1, Tiam2, Tie1, Tigd2, Tigd5, Timm44, Timp3, Tinagl1, Tiparp, Tjp1, Tk1, Tkfc, Tlcd1, Tlcd5, Tle5, Tle6, Tlr3, Tlr6, Tlr7, Tm4sf4, Tm6sf1, Tm6sf2, Tm7sf2, Tm7sf3, Tm9sf2, Tma7, Tmbim6, Tmco6, Tmem106b, Tmem106c, Tmem11, Tmem120a, Tmem131, Tmem131l, Tmem134, Tmem140, Tmem143, Tmem14a, Tmem14c, Tmem163, Tmem183a, Tmem184a, Tmem184b, Tmem185a, Tmem198b, Tmem204, Tmem208, Tmem216, Tmem218, Tmem220, Tmem243, Tmem245, Tmem256, Tmem266, Tmem35b, Tmem50a, Tmem59, Tmem67, Tmem87b (PMID 39298647)
- Tmem9, Tmem94, Tmem98, Tmf1, Tmie, Tmlhe, Tmprss6, Tmt1a, Tmt1a3, Tmt1b, Tmtc3, Tmtc4, Tmx1, Tmx3, Tnfrsf1b, Cnot12, Tnks2, Tnr, Tns1, Tob2, Tom1l1, Tom1l2, Tomm40l, Tomm7, Top2b, Topors, Tor1aip1, Tox, Tpd52l1, Tpgs2, Tpmt, Tpp1, Tppp, Tpr, Tprg1l, Tpst1, Tpst2, Tpt1, Tpx2, Trak1, Tram2, Treml2, Trf, Trhde, Trib1, Trim11, Trim23, Trim24, Trim25, Trim26, Trim30a, Trim34b, Trim41, Trim68, Trim7, Trip12, Trit1, Trmt2b, Trp53bp1, Trp53bp2, Trp53inp1, Trp53inp2, Trpm6, Trpm7, Tsc1, Tsc2, Tsc22d2, Tsc22d4, Tspan12, Tspan13, Tspan7, Tspan9, Tspyl4, Tstd1, Tstd3, Ttc17, Ttc21b, Ttc23, Ttc36, Ttc38, Ttc39b, Ttc39c, Ttc7b, Ttl, Ttll4, Ttll5, Ttll8, Ttr, Tubb4a, Tufm, Tusc2, Tusc3, Tut4, Twf1, Txlng, Txndc16, Txnip, Txnl4a, Tyw1, Uba52, Ubald2, Ubb, Ube2b, Ube2c, Ube2d1, Ube2e3, Ube2g1, Ube2h, Ube2l6, Ube2q2, Ube2r2, Ube2u, Ube4b, Ubiad1, Ubl7, Ubn1, Ubr2, Ubtf, Ubxn6, Ubxn7, Uck2, Uevld, Ugp2, Ugt1a1, Ugt1a5, Ugt1a6b, Ugt2a3, Ugt2b36, Ugt2b37, Ugt3a1, Ulk1, Ulk2, Ulk3, Umps, Unc50, Unc79, Uox, Upb1, Upp2, Uqcc3, Uqcc6, Uqcr11, Uqcrb, Uqcrc2, Uqcrfs1, Uqcrh, Uqcrq, Urah, Uri1, Uroc1 (PMID 39298647)
- Urod, Usf2, Ushbp1, Usp1, Usp19, Usp2, Usp3, Usp30, Usp33, Usp38, Usp40, Usp50, Utp3, Utrn, Uvrag, Vapa, Vbp1, Vcf1, Vcpip1, Vcpkmt, Vdac1, Vegfb, Vgll4, Vill, Vipr1, Vkorc1, Vldlr, Vmac, Vps13a, Vps26a, Vps37a, Vps39, Vps4b, Vps9d1, Vrk3, Vsig4, Vtn, Vwa3a, Vwa3b, Wac, Washc2, Washc3, Wasl, Wbp1, Wbp1l, Wdfy1, Wdr19, Wdr45b, Wdr6, Wdr73, Wdr81, Wdr82, Wdr86, Wdr93, Wdtc1, Wee1, Wfdc2, Wfdc21, Wipf3, Wipi1, Wipi2, Wnk4, Wsb1, Wwp1, Wwtr1, Xiap, Xkr6, Xkr8, Xlr, Xpc, Xrn2, Ybx1, Yeats4, Yes1, Yipf1, Yipf4, Ylpm1, Yme1l1, Ypel5, Ywhaz, Yy1, Chchd2l2, Zbtb10, Zbtb14, Zbtb16, Zbtb2, Zbtb38, Zbtb39, Zbtb43, Zbtb44, Zbtb48, Zbtb7a, Zc3h13, Zc3h6, Zc3hav1, Zcchc14, Zcchc2, Zcchc24, Zcchc8, Zdhhc9, Zer1, Zfand1, Zfand4, Zfand5, Zfp1009, Zfp111, Zfp113, Zfp119a, Zfp120, Zfp13, Zfp169, Zfp174, Zfp24, Zfp266, Zfp276, Zfp277, Zfp281, Zfp292, Zfp316, Zfp318, Zfp354a, Zfp362, Zfp369, Zfp36l2, Zfp385b, Zfp386, Zfp39, Zfp395, Zfp40, Zfp444, Zfp445, Zfp451, Zfp457, Zfp512, Zfp524, Zfp532, Zfp563, Zfp595, Zfp606, Zfp62, Zfp622, Zfp629, Zfp644, Zfp647, Zfp65, Zfp655, Zfp68, Zfp706, Zfp707, Zfp708 (PMID 39298647)
- Zfp715, Zfp740, Zfp746, Zfp747l1, Zfp760, Zfp770, Zfp775, Zfp788, Zfp799, Zfp825, Zfp839, Zfp867, Zfp871, Zfp874a, Zfp93, Zfp935, Zfp949, Zfp950, Zfp953, Zfp954, Zfp955a, Zfp955b, Zfp959, Zfp960, Zfp97, Zfp972, Zfp979, Zfp983, Zfp992, Zfp995, Zfpl1, Zfyve1, Zfyve26, Zfyve9, Zhx1, Zhx3, Zkscan14, Zkscan5, Zkscan7, Zmat1, Zmym2, Zmym5, Zmym6, Zmynd8, Znrf3, Zranb1, Zranb3, Zscan12, Zscan2, Zscan20, Zscan26, Zup1, Zxdb, Zxdc (PMID 39298647)

The compound affects the expression of mRNA:
- Aacs, Aadat, Aass, AB124611, Abca2, Abcb4, Abcc12, Abcc2, Abcc3, Abcc9, Abcd1, Abcd3, Abcg1, Abcg5, Abcg8, Abhd2, Abl1, Acaa1b, Acaa2, Acad11, Acad12, Acad9, Acadl, Acadm, Acads, Acadvl, Acat1, Acat2, Soat2, Acbd5, Acly, Acnat2, Aco2, Acot1, Acot11, Acot12, Acot8, Acox1, Acsl1, Acsl3, Acsl4, Acsm3, Acss2, Actr8, Adam11, Adap2, Adar, Adck5, Adcy4, Adcy6, Adcy9, Add3, Adgre1, Adgrf5, Adgrv1, Agbl5, Agpat1, Agpat3, Agtr1a, Ahctf1, Ahcyl2, Aif1, Ak2, Akap1, Akap8l, Akap9, Akr1c20, Akr1d1, Akr7a5, Akt1s1, Aldh1a7, Aldh1b1, Aldh3a2, Aldh4a1, Aldh5a1, Alpl, Amacr, Amdhd1, Ankib1, Ankrd11, Ankrd55, Ano6, Antxr2, Aox3, Ap3s1, Apoa2, Apoa5, Apof, Apol9a, Apol9b, Aqp1, Aqp9, Arf6, Arfgap2, Arfgef1, Arhgap26, Arhgap30, Arhgap9, Arhgdia, Arhgef19, Arhgef40, Arl13b, Armc8, Arrdc3, Arsa, Arsg, Asap1, Asb2, Asgr1, Aspg, Aspscr1, Atf6, Atg12, Atg2a, Atoh8, Atosa, Atp11c, Atp13a2, Atp1a3, Atp1b1, Atp2b1, Atp2b2, Atp5po, Atp6ap1, Atp6v0a1, Atp8a1, Atrn, Atrx, Atxn10, Atxn2, Auh, Axl, B2m, B3gat3, B4galt1, Bace1, Bag4, Baiap2, Bak1, Bbox1, Bcar1, Bckdha, Bdh1, Bend7, Bhlhb9, Bhmt2, Bid, Bik, Bin2, Blmh, Bltp3a (PMID 39298647)
- Bmp2, Bmper, Bnip3, Bok, Bpnt1, Brap, Btf3, C1qa, C1qb, C1qc, C4b, C4bp, C6, C9, Cab39l, Cacna1a, Cacul1, Cadm1, Cald1, Calhm6, Calr, Calu, Camk2g, Canx, Capn10, Capn3, Ca2, Ca3, Casp7, Cat, Cav2, Cbfa2t3, Cblc, Ccdc162, Ccnd1, Ccni, Ccnl2, Ccpg1, Ccs, Ccser2, Cct4, Cd163, Cd180, Cd274, Cd300e, Cd300lg, Cd4, Cd44, Cd52, Cd53, Cd5l, Cd68, Cd72, Cd74, Cd86, Cd8a, Cd9, Cdc123, Cdc42bpa, Cdip1, Cdo1, Cenpm, Cep131, Cep152, Cep85l, Cept1, Cers2, Ces1e, Ces1g, Ces2e, Ces2g, Ces3a, Ces3b, Cetn2, Cfap20, Cfb, Cfhr2, Cfhr3, Cfhr4, Cfl1, Cfp, Cgn, Chchd10, Chchd2, Chchd5, Chd1l, Chdh, Chkb, Chmp1b2, Chp1, Chrna2, Chrna4, Chuk, Cidec, Cish, Clec14a, Clec1b, Clec4a1, Clec4a3, Clec4f, Clec4g, Clec7a, Clic5, Clptm1l, Clpx, Cluh, Cmpk2, Cndp2, Colec11, Comt, Copb1, Cops6, Copz1, Cox4i1, Cox6a1, Cox7b, Cp, Cpne2, Cpped1, Cps1, Cpt1a, Cpt1b, Cpt2, Crat, Crot, Crp, Cry1, Cryz, Csad, Csf1r, Csf2ra, Csf2rb, Csf2rb2, Csrp3, Cth, Ctsc, Ctsf, Ctsh, Ctss, Cxadr, Cxcl10, Cxcl9, Cyb5b, Cyba, Cybb, Cyp1a1, Cyp27a1, Cyp2c38, Cyp2c50, Cyp2c54 (PMID 39298647)
- Cyp2c67, Cyp2c68, Cyp2c70, Cyp2d10, Cyp2e1, Cyp2f2, Cyp2j9, Cyp2r1, Cyp39a1, Cyp3a11, Cyp3a25, Cyp46a1, Cyp4a12a, Cyp4a14, Cyp4a31, Cyp4b1, Cyp4f17, Cyp51, Cyp8b1, D17H6S56E-5, D2hgdh, D5Ertd579e, Dab2, Dazap2, Dbi, Dcaf6, Dcaf8, Dcn, Dcun1d4, Ddb1, Ddost, Ddx46, Decr1, Decr2, Dedd2, Degs1l, Derl3, Desi1, Det1, Dexi, Dffb, Dgcr2, Dhcr24, Dhcr7, Dhrs4, Dhtkd1, Dhx40, Dhx58, Dipk1c, Dlc1, Dmpk, Dnajc3, Dop1b, Dpys, Dram1, Dram2, Dse, Dsp, Dtnbp1, Dtx3l, Dusp1, Dusp3, Dusp6, Dynll2, Dynlrb1, E2f1, Echdc2, Eci1, Eci2, Edem1, Edem2, Eef1a1, Eef1d, Eef2, Eepd1, Egr1, Ehhadh, Ei24, Eif1, Eif2a, Eif2ak2, Eif2s3x, Eif3e, Eif3f, Eif3k, Eif4a2, Eif4b, Eif4ebp2, Eif5, Elk3, Elmo3, Eloa, Elovl1, Elovl2, Elovl3, Elovl5, Elovl6, Eml3, Eno1b, Enpp2, Enpp3, Entpd1, Epb41l4b, Ephx2, Eps8l2, Epsti1, Erap1, Erg28, Ermap, Erp29, Erp44, Errfi1, Esr1, Etfa, Etfdh, Etfrf1, Etnppl, Ets1, Eva1a, Evl, Exd1, Exph5, F2r, F8, Fabp1, Fabp2, Fads6, Fahd2a, Fam13a, Fam20a, Fam25a, Fam89a, Fasn, Fau, Fbp1, Fbxl17, Fbxo21, Fcer1g, Fcgr1, Fcgr2b, Fcgr3, Fcgr4, Fcgrt, Fdft1, Fdps, Fem1b, Fermt3, Fgd2, Fgd6, Fgf21 (PMID 39298647)
- Fgl2, Fhip2a, Filip1l, Fkbp11, Fkbp4, Flii, Flvcr2, Fmn1, Fmn2, Fmo3, Fmo5, Foxa2, Foxa3, Foxo4, Fpr1, Fut1, Fxr1, Fxyd1, Fyb1, Fyco1, G3bp2, G6pdx, Gabarapl1, Gabarapl2, Galnt2, Galt, Garre1, Gbp10, Gbp2, Gbp2b, Gbp3, Gbp4, Gbp5, Gbp6, Gbp7, Gbp8, Gbp9, Gcgr, Gch1, Gck, Gda, Slc25a16, Gdf10, Gfer, Gigyf1, Gimd1, Gja1, Gk, Glyctk, Gna14, Gng2, Gngt2, Gnmt, Gpam, Gpcpd1, Gphn, Gpihbp1, Gpr12, Gpr65, Grb14, Grcc10, Grhpr, Grm8, Grsf1, Gsap, Gsta3, Gsto1, Gstt2, Gstt3, Gtf2b, Gucd1, Gvin2, Gypc, Gzmb, H2-Aa, H2-D1, H2-DMa, H2-DMb1, H2-Q2, H2-Q7, H2-Q8, H2-T22, H2-T24, H4c9, Hacl1, Hadha, Hadhb, Hagh, Hamp, Hapstr1, Haus4, Havcr1, Hbp1, Hck, Hcls1, Hdac1, Hdac11, Heatr1, Hectd1, Hectd3, Hecw2, Herc4, Herc6, Herpud1, Hes1, Hgf, Hibch, Hjv, Hk3, Hmg20b, Hmga1, Hmgb3, Hmgcl, Hmgcr, Hmgcs1, Hmgcs2, Hmgn2, Hnrnpdl, Hoga1, Homer2, Hopx, Hp, Hpx, Hsd17b11, Hsd17b12, Hsd17b4, Hsd17b6, Hsd3b7, Hsdl2, Hsf2, Hsp90b1, Hspa4l, Hspb8, Iah1, Id1, Id2, Idh1, Idh3b, Idi1, Ier2, Iffo2, Ifi207, Ifi211, Ifi30, Ifi35, Ifi44, Ifih1, Ifit1, Ifit2, Ifit3, Ifit3b (PMID 39298647)
- Ifitm3, Ifnar2, Ifngr1, Ifngr2, Igbp1, Igfals, Igfbp2, Igfbp5, Igfbp7, Igsf6, Igsf8, Igtp, Ikbkb, Il10ra, Il15ra, Il17rb, Il18bp, Il1rap, Il2rg, Ildr2, Hacl2, Imp3, Inca1, Inf2, Inhbe, Insig1, Insig2, Ints11, Invs, Iqcg, Irf1, Irf5, Irf6, Irf7, Irf8, Irf9, Irgm1, Irgm2, Isg15, Itga4, Itga8, Itgal, Itgb2, Itih2, Itpripl1, Jade1, Jam2, Junb, Kat2b, Kcna2, Kdr, Keg1, Kif1b, Kif1c, Kitl, Klb, Klf2, Klf6, Klf9, Klhdc3, Klhdc7a, Klhdc7b, Klhl21, Klhl25, Klkb1, Klrk1, Kpna2, Krcc1, Krtcap2, Kynu, Lair1, Lamb3, Laptm5, Lcn2, Ldlr, Ldlrad4, Lect2, Letmd1, Lfng, Lgals3, Lgals3bp, Lgmn, Lilra5, Lilrb4a, Lman1, Lman2, Lonp2, Lonrf1, Lpin1, Lrat, Lrrc25, Lrtm1, Lss, Lst1, Lum, Ly6a, Ly6c1, Ly6e, Ly6f, Ly75, Ly86, Ly9, Lyn, M6pr, Madd, Magi1, Man2a2, Map1lc3a, Map2k3, Map4k4, Map7, Mapk14, Mapk15, Mapre2, Marchf2, Marchf5, Marchf8, Marcks, Marveld1, Mat1a, Mat2a, Mbl1, Mbnl2, Mcfd2, Mcm10, Mcm5, Mcm6, Mcur1, Me1, Megf9, Meiob, Mettl26, Mettl27, Mgll, Mgrn1, Mia3, Mid1ip1, Mif, Mki67, Mmab, Mmadhc, Mmd, Mmd2, Mmp11, Mmp19, Morf4l1, Mpc2, Mpeg1, Mprip, Mpv17l (PMID 39298647)
- Mpzl1, Mrnip, Mrpl14, Ms4a4c, Ms4a6b, Ms4a6c, Ms4a6d, Ms4a8a, Msantd4, Msmo1, Msr1, Mta1, Mterf1b, Mtor, Mtx3, Mup17, Mup21, Mup3, Mvd, Mxi1, Myh9, Mylip, Myom3, Naa50, Naaa, Naca, Naip2, Nans, Nat8f4, Nat8f7, Nat9, Naxd, Nceh1, Ncf2, Nckap1l, Ncoa4, Ncor1, Ndrg1, Ndufa1, Ndufaf4, Ndufb9, Nedd4, Nek7, Nenf, Nfam1, Nfat5, Nfix, Nfx1, Ngp, Nherf1, Nhsl3, Niban1, Nipsnap3b, Nlrp12, Nlrp6, Nme1, Nmi, Nnmt, Nnt, Nop53, Nox4, Npc2, Npm1, Npnt, Npr2, Nr1d1, Nr1h3, Nr1i3, Nr2f2, Nr3c2, Nrbp2, Nrep, Nrros, Nsdhl, Nsmce2, Nt5dc2, Nt5dc3, Ntrk2, Nucb2, Numb, Nxpe4, Oasl1, Oasl2, Oat, Oaz1, Ogfrl1, Opa3, Oplah, Optn, Orm1, Orm2, Orm3, Os9, Oxa1l, Oxct1, Oxr1, P2ry13, P2ry14, P2ry6, P4hb, Pabpc1, Pabpc4, Pacsin3, Pafah2, Paip1, Pak1, Pam, Paqr7, Paqr9, Parp11, Parp12, Parp14, Parp9, Pbld1, Pcbp2, Pck1, Pcsk4, Pcsk9, Pcx, Pde2a, Pde4d, Pdia3, Pdia6, Peg3, Per2, Perp, Pex14, Pex16, Pex19, Pgap2, Pgd, Pgk1, Pgpep1, Phb2, Phf11b, Phf11d, Phka2, Phldb2, Phlpp1, Phospho1, Phyh, Pi4ka, Pid1, Pigl, Pigp, Pigr, Pik3cd, Pik3r1, Pim3, Pink1 (PMID 39298647)
- Pirb, Pithd1, Pja1, Pkhd1, Pkp4, Pla2g15, Pla2g7, Plac8, Pld4, Plekha5, Plekha6, Plekhb1, Plin2, Plpp3, Pls1, Plxnb1, Plxnc1, Pm20d1, Pml, Pmvk, Pnpla3, Pnpla7, Pnpla8, Pnpt1, Pole, Polr2b, Polr2l, Pon2, Ppfibp1, Ppib, Ppif, Ppl, Ppm1a, Ppm1l, Ppp1r10, Ppp1r3b, Ppp1r3c, Ppp1r9b, Ppp2r5a, Ppp2r5c, Ppp2r5e, Ppp3ca, Ppt1, Prdm2, Prg4, Prkab1, Prkcb, Prkd3, Prnp, Proca1, Prom1, Prom2, Prps1l3, Prpsap1, Prrc2b, Prxl2a, Prxl2c, Psd4, Psen1, Psmb10, Psmb8, Psmb9, Psme2, Psme2b, Pstpip2, Ptbp2, Pter, Ptk6, Ptp4a2, Ptpmt1, Ptpn1, Ptprb, Ptprc, Ptprj, Qpct, R3hdm2, Rab11b, Rab14, Rab23, Rab5if, Rabggtb, Rac2, Rad51b, Rad51d, Ralgps2, Ranbp10, Rap1gap, Rapgef4, Rarres1, Rbks, Rbl1, Rbms1, Rbp1, Rbpms, Rbpms2, Rcan1, Rcbtb2, Rccd1, Rcl1, Rcn3, Rdh11, Rdh16, Rdh7, Rdh9, Reln, Ren1, Retsat, Rft1, Rgs2, Rgs5, Rhbdf2, Rhbg, Rhoc, Rhod, Rhog, Rida, Rigi, Rims4, Riok2, Ripk1, Ripk3, Rnaseh2c, Rnf125, Rnf141, Rnf144b, Rnf181, Rnf19b, Rnf213, Rnf225, Rp9, Rpa1, Rpain, Rph3al, Rpl10, Rpl10a, Rpl26, Rpl5, Rpl6, Rpl9, Rplp0, Rpn1, Rps10, Rps14, Rps15, Rps17, Rps27l, Rps5, Rrbp1, Rspo3, Rtf2 (PMID 39298647)
- Rtp4, Rusc2, S1pr5, Saa1, Saa2, Saa3, Samd9l, Samhd1, Sap130, Sardh, Sbds, Sc5d, Scamp1, Scamp5, Scarb2, Scn1b, Scp2, Sdc1, Sdc3, Sdcbp, Sdf2l1, Sec14l1, Sec22c, Sec31b, Sec61b, Sec62, Sel1l3, Selenoo, Selenop, Selenot, Serp1, Serpina10, Serpina1b, Serpina3f, Serpina3g, Serpind1, Setd1b, Sfr1, Sgk1, Sgsm1, Sh2d2a, Sh3d19, Shb, Shisa5, Sigirr, Siglec1, Siglece, Sik1, Sil1, Skp1, Sla, Slamf8, Slc10a1, Slc10a2, Slc11a1, Slc13a3, Slc16a5, Slc17a2, Slc17a8, Slc1a3, Slc22a1, Slc22a7, Slc25a10, Slc25a13, Slc25a15, Slc25a20, Slc25a30, Slc25a45, Slc26a1, Slc27a2, Slc35d2, Slc35g1, Slc36a1, Slc37a1, Slc39a2, Slc39a8, Slc41a2, Slc43a2, Slc46a3, Slc4a4, Slc6a16, Slc7a5, Slc8a1, Slco1a1, Slco1a4, Slco1a8, Slco1b2, Slfn2, Slfn9, Slpi, Smad9, Smim19, Smpd1, Snx2, Soat1, Socs2, Sod1, Sorbs3, Spata13, Spata22, Spata2l, Spcs3, Spi1, Spic, Spn, Spon2, Spop, Sptlc2, Sqle, Sra1, Srebf1, Srebf2, Srgap3, Srp54a, Ssr1, Ssr3, St6galnac4, Stab2, Stard4, Stat1, Stat2, Stau1, Stbd1, Steap4, Stim2, Sting1, Stk16, Stk17b, Stk38l, Ston2, Stx17, Suclg1, Sucnr1, Suds3, Sugct, Sult2a8, Sun2, Suox, Susd1, Syap1, Sybu, Tab2, Taf1a, Taf1d, Taldo1, Taok3, Tap1, Tap2, Tapbp, Tapt1 (PMID 39298647)
- Tax1bp1, Tbc1d1, Tbc1d10a, Tbc1d15, Tbc1d20, Tcaim, Tceal8, Tcirg1, Tdrp, Tex2, Tgm1, Tgoln1, Tgtp2, Thap4, Them7, Themis2, Thnsl2, Thoc7, Thrap3, Thumpd1, Timd4, Timp2, Tk2, Tlcd2, Tlcd4, Tle1, Tle2, Tle3, Tln2, Tlr13, Tlr4, Tlr8, Tm4sf1, Tmed5, Tmem150a, Tmem176a, Tmem176b, Tmem184c, Tmem19, Tmem25, Tmem254, Tmem259, Tmem263, Tmem33, Tmem37, Tmem41b, Tmem86b, Tmprss2, Tmsb10, Tmsb4x, Tmtc2, Tmx2, Tnfaip8l1, Tnfaip8l3, Tnfrsf21, Tnfsf10, Tnip1, Tnrc6a, Tns2, Top2a, Tprkb, Traf4, Trafd1, Tram1, Trappc6b, Trappc8, Treml6, Trib3, Trim12c, Trim14, Trim21, Trim30d, Trim44, Trim6, Trpm2, Tsc22d1, Tshz2, Tspan15, Tspan4, Tst, Ttc3, Ttpa, Twf2, Txn1, Txnrd2, Tymp, Tyrobp, Uba7, Ube2e2, Ubp1, Ubxn1, Ucp2, Uggt1, Ugt1a9, Ugt2b1, Ugt2b5, Ugt3a2, Uhrf1, Unc93a2, Unc93b1, Upf2, Upf3b, Ush2a, Usp18, Vav1, Vcam1, Vnn1, Vps13b, Vps13c, Vps13d, Vps41, Vsir, Vwa5a, Vwa8, Vwce, Was, Wdfy2, Wdr45, Wdr90, Wrnip1, Xaf1, Xdh, Xpa, Xpot, Xylb, Yipf3, Ypel3, Zap70, Zbed6, Zbp1, Zc3h11a, Zdhhc20, Zdhhc21, Zfand6, Zfp358, Zfp36l1, Zfp516, Zfp704, Zfp970, Zfr, Zkscan1, Zkscan17, Zmpste24, Znfx1, Znrf2, Zyg11a (PMID 39298647)

The compound results in decreased expression of protein:
- Cox4i1, Dlg4, Sod1, Syn1 (PMID 39194383)
- Esr1, Ldlr (PMID 39298647)

The compound affects the expression of protein:
- Abcg5, Abcg8, Hmgcr, Pcsk9 (PMID 39298647)

The compound results in increased expression of protein:
- Esr1, Mylip, Npc1l1 (PMID 39298647)

Interactions in context:
- the compound affects the reaction [ESR1 protein binds to ABCA1 protein] (PMID 39298647)
- the compound affects the reaction [ESR1 protein binds to ABCG5 protein] (PMID 39298647)
- the compound affects the reaction [ESR1 protein binds to CYP7A1 protein] (PMID 39298647)
- the compound affects the reaction [ESR1 protein binds to LDLR protein] (PMID 39298647)
- the compound affects the reaction [ESR1 protein binds to PCSK9 protein] (PMID 39298647)
- the compound inhibits the reaction [ESR1 protein binds to HMGCR protein] (PMID 39298647)
- the compound promotes the reaction [ESR1 protein binds to SREBF2 protein] (PMID 39298647)
- [1-Methyl-3-isobutylxanthine co-treated with the compound co-treated with INS1 protein] results in decreased expression of FABP4 mRNA (PMID 39842701)
- [1-Methyl-3-isobutylxanthine co-treated with the compound co-treated with INS1 protein] results in decreased expression of LPL mRNA (PMID 39842701)
- [1-Methyl-3-isobutylxanthine co-treated with the compound co-treated with INS1 protein] results in decreased expression of PLIN1 mRNA (PMID 39842701)
- [1-Methyl-3-isobutylxanthine co-treated with the compound co-treated with INS1 protein] results in decreased expression of PPARG mRNA (PMID 39842701)

Effects on cell and tissue processes:
- the compound affects bile acid metabolic process, in Serum (PMID 39298647)
- [the compound affects bile acid metabolic process] which results in increased abundance of Bile Acids and Salts, in Serum (PMID 39298647)
- the compound affects cholesterol metabolic process, in Serum (PMID 39298647)
- the compound affects cholesterol metabolic process, in Liver (PMID 39298647)
- [the compound affects cholesterol metabolic process] which affects the abundance of Cholesterol, in Liver (PMID 39298647)
- [the compound affects cholesterol metabolic process] which results in decreased abundance of Cholesterol, HDL, in Serum (PMID 39298647)
- [the compound affects cholesterol metabolic process] which results in increased abundance of Cholesterol, in Serum (PMID 39298647)
- [the compound affects cholesterol metabolic process] which results in increased abundance of Cholesterol, LDL, in Serum (PMID 39298647)
- [the compound affects cholesterol metabolic process] which results in increased abundance of Cholesterol, VLDL, in Serum (PMID 39298647)
- [1-Methyl-3-isobutylxanthine co-treated with the compound co-treated with INS1 protein] results in decreased fat cell differentiation, in 3T3-L1 Cells (PMID 39842701)
- the compound affects locomotory behavior, in Brain (PMID 39194383)
- [the compound affects locomotory behavior] which results in decreased memory, in Brain (PMID 39194383)
- the compound affects motor behavior, in Brain (PMID 39194383)
- the compound results in increased positive regulation of glutathione biosynthetic process, in Cerebellum (PMID 39194383)
- the compound affects triglyceride metabolic process, in Serum (PMID 39298647)
- the compound affects triglyceride metabolic process, in Liver (PMID 39298647)
- [the compound affects triglyceride metabolic process] which results in increased abundance of Triglycerides, in Serum (PMID 39298647)
- [the compound affects triglyceride metabolic process] which results in increased abundance of Triglycerides, in Liver (PMID 39298647)

Compound: 4-hydroxyphenyl 4-isopropoxyphenylsulfone (MeSH C000613560)
